Curated chemical-gene interactions, Comparative Toxicogenomics Database
Organism: Mus musculus

The compound analog affects the expression of mRNA:
- Havcr1 (PMID 26090557)

The compound analog results in increased expression of protein:
- Havcr1 (PMID 26090557)

The compound results in increased expression of:
- Tnf (PMID 11031323)

Effects on cell and tissue processes:
- the compound results in decreased cell population proliferation, in Macrophages, Cell Line (PMID 11031323)
- the compound inhibits the reaction [Lipopolysaccharides results in increased nitric oxide biosynthetic process], in Macrophages, Cell Line (PMID 11031323)

Compound: cadmium oxide (MeSH C029663)
